Pathway: IMP biosynthesis via de novo pathway
Organism: Escherichia coli O17:K52:H18 (strain UMN026 / ExPEC)

Class: Purine metabolism

Sub-pathway: 5-amino-1-(5-phospho-D-ribosyl)imidazole from N(2)-formyl-N(1)-(5-phospho-D-ribosyl)glycinamide
Step 2 of 2: Phosphoribosylformylglycinamidine cyclo-ligase, gene purM (ECUMN_2813), UniProt B7N681, EC 6.3.3.1
  2-formamido-N(1)-(5-O-phospho-beta-D-ribosyl)acetamidine + ATP = 5-amino-1-(5-phospho-beta-D-ribosyl)imidazole + ADP + phosphate + H(+) [RHEA:23032]
  Location: Cytoplasm
  Evidence for the pathway: by sequence model

Sub-pathway: 5-amino-1-(5-phospho-D-ribosyl)imidazole-4-carboxamide from 5-amino-1-(5-phospho-D-ribosyl)imidazole-4-carboxylate
Step 1 of 2: Phosphoribosylaminoimidazole-succinocarboxamide synthase, gene purC (ECUMN_2789), UniProt B7N658, EC 6.3.2.6
  5-amino-1-(5-phospho-D-ribosyl)imidazole-4-carboxylate + L-aspartate + ATP = (2S)-2-[5-amino-1-(5-phospho-beta-D-ribosyl)imidazole-4-carboxamido]succinate + ADP + phosphate + 2 H(+) [RHEA:22628]
  Evidence for the pathway: by sequence model

Sub-pathway: 5-formamido-1-(5-phospho-D-ribosyl)imidazole-4-carboxamide from 5-amino-1-(5-phospho-D-ribosyl)imidazole-4-carboxamide (10-formyl THF route)
Step 1 of 1: Bifunctional purine biosynthesis protein PurH, gene purH (ECUMN_4530), UniProt B7NFU7, EC 2.1.2.3, 3.5.4.10
  (6R)-10-formyltetrahydrofolate + 5-amino-1-(5-phospho-beta-D-ribosyl)imidazole-4-carboxamide = 5-formamido-1-(5-phospho-D-ribosyl)imidazole-4-carboxamide + (6S)-5,6,7,8-tetrahydrofolate [RHEA:22192]
  IMP + H2O = 5-formamido-1-(5-phospho-D-ribosyl)imidazole-4-carboxamide [RHEA:18445]
  Evidence for the pathway: by sequence model

Sub-pathway: IMP from 5-formamido-1-(5-phospho-D-ribosyl)imidazole-4-carboxamide
Step 1 of 1: Bifunctional purine biosynthesis protein PurH, gene purH (ECUMN_4530), UniProt B7NFU7, EC 2.1.2.3, 3.5.4.10
  (6R)-10-formyltetrahydrofolate + 5-amino-1-(5-phospho-beta-D-ribosyl)imidazole-4-carboxamide = 5-formamido-1-(5-phospho-D-ribosyl)imidazole-4-carboxamide + (6S)-5,6,7,8-tetrahydrofolate [RHEA:22192]
  IMP + H2O = 5-formamido-1-(5-phospho-D-ribosyl)imidazole-4-carboxamide [RHEA:18445]
  Evidence for the pathway: by sequence model
